marinacarboline A, marinacarboline B, marinacarboline C, marinacarboline D biosynthetic gene cluster from Marinactinospora thermotolerans (MIBiG BGC0001137)

Organism: Marinactinospora thermotolerans (NCBI taxon 531310)
Biosynthetic class: other ('Alkaloid')
Locus: KC541560.1. Evidence linking the locus to the compound: Knock-out studies
Annotation: completeness complete, quality questionable.

Compounds
marinacarboline A: C23H21N3O3, 387.1583 Da; SMILES COC1=CC=C(CCNC(=O)C2=NC(C(C)=O)=C3NC4=C(C=CC=C4)C3=C2)C=C1; bioactivity: antimalarial, cytotoxic; database ids npatlas:NPA012804
marinacarboline B: C22H19N3O3, 373.1426 Da; SMILES CC(=O)C1=C2NC3=C(C=CC=C3)C2=CC(=N1)C(=O)NCCC1=CC=C(O)C=C1; bioactivity: antimalarial, cytotoxic; database ids npatlas:NPA012111
marinacarboline C: C22H19N3O2, 357.1477 Da; SMILES CC(=O)C1=C2NC3=C(C=CC=C3)C2=CC(=N1)C(=O)NCCC1=CC=CC=C1; bioactivity: antimalarial, cytotoxic; database ids npatlas:NPA02428
marinacarboline D: C24H20N4O2, 396.1586 Da; SMILES CC(=O)C1=C2NC3=CC=CC=C3C2=CC(=N1)C(=O)NCCC1=CNC2=CC=CC=C12; bioactivity: antimalarial, cytotoxic; database ids npatlas:NPA0614

Paper for this gene cluster:\nChen Q, Ji C, Song Y, Huang H, Ma J, Tian X, Ju J.Discovery of McbB, an enzyme catalyzing the beta-carboline skeleton construction in the marinacarboline biosynthetic pathway.Angew Chem Int Ed Engl. 2013,52(38):9980-9984. \n

Genes, in cluster order
AGL76713.1 (1247 aa, + strand): nitrate reductase subunit alpha. predicted role: biosynthetic, additional
AGL76714.1 (573 aa, + strand): nitrate reductase subunit beta
AGL76715.1 (159 aa, + strand): nitrate reductase delta subunit
AGL76716.1 (246 aa, + strand): respiratory nitrate reductase subunit gamma
AGL76717.1 (509 aa, + strand): FAD dependent oxidoreductase. predicted role: biosynthetic, additional
AGL76718.1 (645 aa, - strand): beta-lactamase. predicted role: biosynthetic, additional
AGL76719.1 (233 aa, + strand): TetR family transcriptional regulator. predicted role: regulatory
AGL76720.1 (495 aa, + strand): fatty acid CoA ligase. predicted role: biosynthetic, additional; domain order AMP-binding
AGL76721.1 (314 aa, + strand): cucumopine synthase
AGL76722.1 (550 aa, + strand): glutamate decarboxylase. predicted role: biosynthetic, additional
AGL76723.1 (293 aa, - strand): NAD(P)H azoreductase. predicted role: other
AGL76724.1 (217 aa, - strand): putative drug resistance transporter
AGL76725.1 (182 aa, - strand): TetR family transcriptional regulator. predicted role: regulatory

References: PMID 23913777